(S)-hydroxynitrile lyase
KEGG ortholog K13033
Symbol: HNL
EC: 4.1.2.47

## Reactions catalysed
  Cyanohydrin <=> Cyanide ion + Aldehyde (R01409)
  Acetone cyanohydrin <=> Hydrogen cyanide + Acetone (R01553)
  Cyanohydrin <=> Ketone + Cyanide ion (R02811)
  (S)-Hydroxynitrile <=> Cyanide ion + Aldehyde (R09359)

## Pathways
  Cyanoamino acid metabolism (map00460)
  Metabolic pathways (map01100)
  Biosynthesis of secondary metabolites (map01110)

## Functional classification
  Enzymes > 4. Lyases > 4.1  Carbon-carbon lyases > 4.1.2  Aldehyde-lyases > 4.1.2.47  (S)-hydroxynitrile lyase

## Cross-references
  GO: 0047606

## References
  Hasslacher M et al. Molecular cloning of the full-length cDNA of (S)-hydroxynitrile lyase from Hevea brasiliensis. Functional expression in Escherichia coli and Saccharomyces cerevisiae and identification of an active site residue. J Biol Chem 271:5884-91 (1996) PMID:8621461
  Hughes J et al. Purification, characterization, and cloning of alpha-hydroxynitrile lyase from cassava (Manihot esculenta Crantz). Arch Biochem Biophys 311:496-502 (1994) PMID:8203915
